Immune response pathway map enriched with genes down-regulated in the tumorgraft forming patient tumors
Genomic characterization of explant tumorgraft models derived from fresh patient tumor tissue. David J Monsma, et al. J Transl Med. 2012;10:125-125. PMC3439334, Figure 6

Immune response pathway map enriched with genes down-regulated in the tumorgraft forming patient tumors. The MetaCore™ pathway analysis suite (GeneGo-Thomson Reuters, St. Joseph, MI) identified a pathway map for an immune response involving integrins in NK cell cytotoxicity that was enriched for several ligands down-regulated in tumors that did not form tumorgrafts (Target cell denotes tumor cells).

Candidate Homo sapiens genes, from OCR of the figure and alias matching: HLA-E, ICAM1, VAV1, HRAS, SHE, MAP3K1, ATF2, FOS, IFNG
